(11Z,14Z,17Z)-Icosatrienoyl-CoA (cpd14899) in ModelSEED biochemistry

formula C41H64N7O17P3S, charge -4, mass 1052.0; SMILES CC/C=C\C/C=C\C/C=C\CCCCCCCCCC(=O)SCCNC(=O)CCNC(=O)[C@H](O)C(C)(C)COP(=O)([O-])OP(=O)([O-])OC[C@H]1O[C@@H](n2cnc3c(N)ncnc32)[C@H](O)[C@@H]1OP(=O)([O-])[O-]; InChIKey BVBYYRVLCDMZNJ-UBQHHBPXSA-J

Synonyms: (11Z,14Z,17Z)-eicosatrienoyl-CoA(4-); (11Z,14Z,17Z)-eicosatrienoyl-coenzyne A(4-); (11Z,14Z,17Z)-icosatrienoyl-coenzyne A(4-); 3'-phosphonatoadenosine 5'-{3-[(3R)-3-hydroxy-2,2-dimethyl-4-({3-[(2-{[(11Z,14Z,17Z)-icosa-11,14,17-trienoyl]sulfanyl}ethyl)amino]-3-oxopropyl}amino)-4-oxobutyl] diphosphate}; C20:3(omega-3)-CoA(4-); cis-(omega-3)-icosatrienoyl-CoA(4-)

KEGG C16179; ChEBI 74328

Formed in:
- NADPH + H+ + (2E,11Z,14Z,17Z)-eicosatetraenoyl-CoA => NADP + (11Z,14Z,17Z)-Icosatrienoyl-CoA (rxn50987)
Consumed in:
- H2O + (11Z,14Z,17Z)-Icosatrienoyl-CoA => CoA + H+ + ETA (rxn11727, EC 3.1.2.-)
- H+ + Malonyl-CoA + (11Z,14Z,17Z)-Icosatrienoyl-CoA <=> CoA + CO2 + 3-oxo-(13Z,16Z,19Z)-docosatrienoyl-CoA (rxn50588)
- O2 + 2 H+ + (11Z,14Z,17Z)-Icosatrienoyl-CoA + 2 Fe(II)-[cytochrome b5] <=> 2 H2O + (8Z,11Z,14Z,17Z)-Icosatetraenoyl-CoA + 2 Fe(III)-[cytochrome b5] (rxn51013)
- O2 + 2 H+ + (11Z,14Z,17Z)-Icosatrienoyl-CoA + Donor-H2 <=> 2 H2O + (5Z,11Z,14Z,17Z)-icosa-5,11,14,17-tetraenoyl-CoA + Sulfur-Acceptors (rxn51494)
- O2 + 2 H+ + (11Z,14Z,17Z)-Icosatrienoyl-CoA + 2 Fe(II)-[cytochrome b5] <=> 2 H2O + (5Z,11Z,14Z,17Z)-icosa-5,11,14,17-tetraenoyl-CoA + 2 Fe(III)-[cytochrome b5] (rxn52301)